EC 2.1.1.240: trans-resveratrol di-O-methyltransferase (BRENDA)
Reaction: 2 S-adenosyl-L-methionine + trans-resveratrol = 2 S-adenosyl-L-homocysteine + pterostilbene
Class: Transferases > Transferring one-carbon groups > Methyltransferases
Synonyms: 5-pentadecatrienyl resorcinol O-methyltransferase, resveratrol O-methyltransferase, ROMT, SbOMT3, SbROMT3syn, SbROMT3syn protein, VrROMTsyn, VrROMTsyn protein
MetaCyc pathways: pterostilbene biosynthesis

Protein in Vitis vinifera: studied in [Gamm 2011, Schmidlin 2008]; ROMT (B6VJS4) (gene ROMT) [Wang 2015]; ROMT (B6VJS4) [Kallscheuer 2017, Ren 2019]
Reaction and mechanism in Vitis vinifera: 2 S-adenosyl-L-methionine + trans-resveratrol = 2 S-adenosyl-L-homocysteine + pterostilbene (overall reaction) [Schmidlin 2008]; S-adenosyl-L-methionine + 3-methoxy-4',5-dihydroxy-trans-stilbene = S-adenosyl-L-homocysteine + pterostilbene ((1b)) [Schmidlin 2008]; S-adenosyl-L-methionine + trans-resveratrol = S-adenosyl-L-homocysteine + 3-methoxy-4',5-dihydroxy-trans-stilbene ((1a)) [Schmidlin 2008]
Natural substrates and products in Vitis vinifera: 2 S-adenosyl-L-methionine + resveratrol -> 2 S-adenosyl-L-homocysteine + pterostilbene (the enzyme catalyses the biosynthesis of pterostilbene from resveratrol) [Gamm 2011, Schmidlin 2008]; S-adenosyl-L-methionine + 3-methoxy-4',5-dihydroxy-trans-stilbene -> S-adenosyl-L-homocysteine + pterostilbene (i.e. pinostilbene) [Wang 2015]; S-adenosyl-L-methionine + trans-resveratrol -> S-adenosyl-L-homocysteine + 3-methoxy-4',5-dihydroxy-trans-stilbene [Wang 2015]; 2 S-adenosyl-L-methionine + trans-resveratrol -> 2 S-adenosyl-L-homocysteine + pterostilbene [Kallscheuer 2017, Ren 2019]
Substrates and products in Vitis vinifera: 2 S-adenosyl-L-methionine + resveratrol -> 2 S-adenosyl-L-homocysteine + pterostilbene [Schmidlin 2008]; S-adenosyl-L-methionine + 3-methoxy-4',5-dihydroxy-trans-stilbene -> S-adenosyl-L-homocysteine + pterostilbene (resveratrol monomethyl ether i.e. 3-methoxy-4',5-dihydroxy-trans-stilbene; product: pterostilbene i.e. 3,5-dimethoxy-4'-hydroxy-trans-stilbene) [Schmidlin 2008]; S-adenosyl-L-methionine + resveratrol -> S-adenosyl-L-homocysteine + 3-methoxy-4',5-dihydroxy-trans-stilbene (product: resveratrol monomethyl ether i.e. 3-methoxy-4',5-dihydroxy-trans-stilbene) [Schmidlin 2008]; 2 S-adenosyl-L-methionine + trans-resveratrol -> 2 H+ + pterostilbene + 2 S-adenosyl-L-homocysteine [Kallscheuer 2017]
Cofactors in Vitis vinifera: S-adenosyl-L-methionine [Wang 2015, Kallscheuer 2017, Ren 2019]
KM in Vitis vinifera: 0.012 mM for resveratrol (pH 7.5, temperature not specified in the publication) [Schmidlin 2008]; 0.014 mM for 3-methoxy-4',5-dihydroxy-trans-stilbene (pH 7.5, temperature not specified in the publication) [Schmidlin 2008]
kcat in Vitis vinifera: 0.062 s-1 for resveratrol (pH 7.5, temperature not specified in the publication) [Schmidlin 2008]; 0.086 s-1 for 3-methoxy-4',5-dihydroxy-trans-stilbene (pH 7.5, temperature not specified in the publication) [Schmidlin 2008]
kcat/KM in Vitis vinifera: 5.16 mM-1 s-1 for resveratrol (pH 7.5, temperature not specified in the publication) [Schmidlin 2008]; 6.14 mM-1 s-1 for 3-methoxy-4',5-dihydroxy-trans-stilbene (pH 7.5, temperature not specified in the publication) [Schmidlin 2008]
Function in Vitis vinifera: three-dimensional enzyme homology modeling and docking study for identification of four key catalytic residues. Residues F167 and W258 form a sandwich to bind resveratrol, residue D174 is in close proximity to the substrate, and residue H261 might serve as a general base in the deprotonation of hydroxyl groups [Wang 2015]; physiological function (synthesis mechanism of pterostilbene in case of Geotrichum citriaurantii infection, and regulation of resveratrol O-methyltransferase gene in pterostilbene defensing the sour rot (Geotrichum citriaurantii) of wine grape, overview. Pterostilbene, the most important phytoalexin, effectively inhibits the activity of Geotrichum citriaurantii) [Ren 2019]
Expression in Vitis vinifera: up-regulated (ROMT is induced in Plasmopara viticola-infected Marselan leaves and also in berries upon Botrytis cinerea infection) [Gamm 2011]; up-regulated (ROMT gene expression in grapevine leaves is induced by different stresses, including downy mildew (Plasmopara viticola) infection, ultraviolet light, and AlCl3 treatment) [Schmidlin 2008]; up-regulated (methylated cyclodextrins and methyl jasmonate induce the enzyme, accumulation of stilbenoids in grapevine cell cultures upon elicitation) [Kallscheuer 2017]; up-regulated (Geotrichum citriaurantii infection induces the enzyme for production of pterostilbene) [Ren 2019]
Source tissue in Vitis vinifera: fruit (ROMT is induced in berries upon Botrytis cinerea infection) [Gamm 2011]; leaf (ROMT is induced in Plasmopara viticola-infected Marselan leaves) [Gamm 2011]; leaf [Schmidlin 2008]; berry [Kallscheuer 2017, Ren 2019]; cell culture [Kallscheuer 2017]; fruit [Kallscheuer 2017, Ren 2019]
Variants in Vitis vinifera: D174A (site-directed mutagenesis, almost inactive mutant) [Wang 2015]; F167A (site-directed mutagenesis, inactive mutant) [Wang 2015]; H261A (site-directed mutagenesis, inactive mutant) [Wang 2015]; W258A (site-directed mutagenesis, inactive mutant) [Wang 2015]; functional expression of plant-derived O-methyltransferase, flavanone 3-hydroxylase, and flavonol synthase in Corynebacterium glutamicum and in Vitis vinifera cell culture for production of pterostilbene, kaempferol, and quercetin [Kallscheuer 2017]
Subunits in Vitis vinifera: x * 52000, recombinant SUMO-ROMT enzyme, SDS-PAGE [Wang 2015]
Molecular weight in Vitis vinifera: 52000 Da (x * 52000, recombinant SUMO-ROMT enzyme, SDS-PAGE) [Wang 2015]
Cloning in Vitis vinifera: expression in Escherichia coli. Transient coexpression of ROMT and grapevine stilbene synthase in tobacco (Nicotiana benthamiana) using the agroinfiltration technique results in the accumulation of pterostilbene in tobacco tissues [Schmidlin 2008]; gene ROMT, recombinant expression in Escherichia coli strain BW27784 and in Saccharomyces cerevisiae, coexpression of two additional genes from the resveratrol biosynthetic pathway, 4-coumarate CoA-ligase and stilbene synthase, leads to production of a large amount of pterostilbene with a trace amount of pinostilbene, subcloning in Escherichia coli strain DH5alpha, recombinant expression of grape SUMO-fusion wild-type and mutant enzymes in Escherichia coli strain BL21 (DE3) [Wang 2015]; gene ROMT, recombinant expression in Corynebacterium glutamicum and in Vitis vinifera cell culture, coexpression with flavanone 3-hydroxylase, and flavonol synthase, transient recombinant expression of HA-tagged enzyme in Nicotiana benthamiana leaves via Agrobacterium-mediated transient transformation, coexpression with human cytochrome P450 hydroxylase 1B1 (HsCYP1B1) [Kallscheuer 2017]; gene ROMT, quantitative RT-PCR enzyme expression analysis [Ren 2019]
Application in Vitis vinifera: synthesis (the enzyme is useful for conversion of 4-coumaric acid to pterostilbene via co-expression of 4CL::STS and ROMT in recombinant Escherichia coli and Saccharomyces cerevisiae, overview) [Wang 2015]; synthesis (introduction of enzyme into a resveratrol-producing Corynebacterium glutamicum strain allows synthesis of 42 mg/l (0.16 mM) of the di-O-methylated pterostilbene from p-coumaric acid. A fusion of O-methyltransferase with the maltose-binding protein of Escherichia coli lacking its signal peptide increases the solubility of the O-methyltransferase. Expression of heterologous dioxygenase genes in (2S)-flavanone-producing Corynebacterium glutamicum strains enables the production of flavanonols and flavonols starting from p-coumaric acid and caffeic acid. For the flavonols kaempferol and quercetin, maximum product titers of 23 mg/l (0.08 mM) and 10 mg/l (0.03 mM) can be achieved) [Kallscheuer 2017]; synthesis (the enzyme is used for production of large amounts of easily recoverable extracellular resveratrol in a bacterial system, method, overview. Constitutive expression of either Vitis vinifera resveratrol O-methyltransferase (VvROMT) or human cytochrome P450 hydroxylase 1B1 (HsCYP1B1) lead to pterostilbene or piceatannol, respectively, after the engineered cell cultures are treated with elicitors. i.e. methylated cyclodextrins and methyl jasmonate. Functionality of both gene products is first assessed in planta by Nicotiana benthamiana agroinfiltration assays, in which tobacco cells transiently express stilbene synthase and VvROMT or HsCYP1B1) [Kallscheuer 2017]
Names used in Vitis vinifera: resveratrol O-methyltransferase [Schmidlin 2008, Wang 2015, Ren 2019]; ROMT [Schmidlin 2008, Kallscheuer 2017, Ren 2019]; MT [Kallscheuer 2017]; VvRO [Kallscheuer 2017]

Protein in Sorghum bicolor: OMT3 (A8QW53) [Kang 2014]; OMT3 (A8QW53) (gene SbROMT3syn) [Jeong 2014]; OMT3 (A8QW53) (gene SbROMT3) [Jeong 2015]
Natural substrates and products in Sorghum bicolor: S-adenosyl-L-methionine + 3-methoxy-4',5-dihydroxy-trans-stilbene -> S-adenosyl-L-homocysteine + pterostilbene (i.e. pinostilbene) [Kang 2014, Jeong 2014, Jeong 2015]; S-adenosyl-L-methionine + trans-resveratrol -> S-adenosyl-L-homocysteine + 3-methoxy-4',5-dihydroxy-trans-stilbene [Kang 2014, Jeong 2014, Jeong 2015]
Substrates and products in Sorghum bicolor: S-adenosyl-L-methionine + 3-methoxy-4',5-dihydroxy-trans-stilbene -> S-adenosyl-L-homocysteine + pterostilbene (i.e. pinostilbene, minor reaction, recombinant SbROMT3syn produces pinostilbene as the major product besides a very small amount of pterostilbene) [Jeong 2014]; S-adenosyl-L-methionine + trans-resveratrol -> S-adenosyl-L-homocysteine + 3-methoxy-4',5-dihydroxy-trans-stilbene (major reaction step, recombinant SbROMT3syn produces pinostilbene as the major product besides a very small amount of pterostilbene) [Jeong 2014]
Cofactors in Sorghum bicolor: S-adenosyl-L-methionine [Kang 2014, Jeong 2014]
Metals and ions in Sorghum bicolor: Mg2+ (required) [Jeong 2014, Jeong 2015]
Function in Sorghum bicolor: metabolism (two resveratrol O-methyltransferase genes (sbOMT1 and sbOMT3) from Sorghum bicolor are capable of using resveratrol as a substrate that yields methylated analogues of resveratrol. The sbOMT3 O-methyltransferase catalyzes the A-ring specific 3,5-bis-O-methylation of resveratrol, which in turn yields pterostilbene (3,5-dimethoxy-4'-hydroxystilbene) in coexpression with a stilbene synthase from Arachis hypogaea. In addition, resveratrol O-methyltransferase sbOMT1, which has a potential as eugenol O-methyltransferase, predominantly catalyzes the resveratrol B-ring (4'-O-methylation), which yields 3,5-dihydroxy-4'-methoxystilbene) [Kang 2014]; metabolism (biosynthetic pathway of stilbene compound production from phenylalanine involving the enzyme, overview) [Jeong 2014, Jeong 2015]
Variants in Sorghum bicolor: development of an Escherichia coli system containing an artificial biosynthetic pathway that produces methylated resveratrol analogues, such as pinostilbene (3,4'-dihydroxy-5-methoxystilbene), 3,5-dihydroxy-4'-methoxystilbene, 3,4'-dimethoxy-5-hydroxystilbene, and 3,5,4'-trimethoxystilbene, from simple carbon sources. The artificial biosynthetic pathways contain a series of codon-optimized O-methyltransferase genes from sorghum in addition to the resveratrol biosynthetic genes [Kang 2014]; metabolic engineering of stilbene biosynthesis, production of resveratrol and its monomethylated derivative pinostilbene as the major product from 4-coumaric acid in Escherichia coli through coexpression of multiple enzymes (cinnamate/4-coumarate:coenzyme A ligase, stilbene synthase, resveratrol O-methyltransferase) responsible for stilbene biosynthesis. When 4-coumaric acid is fed as the precursor, maximum levels of resveratrol and pinostilbene are produced by recombinant Escherichia coli cells co-expressing Streptomyces coelicolor cinnamate/4-coumarate:coenzyme A ligase ScCCL and Rheum palmatum stilbene synthase RpSTSsyn, or Streptomyces coelicolor ScCCL, RpSTSsyn and Sorghum bicolor resveratrol O-methyltransferase SbROMT3syn, respectively. Method evaluation and optimization [Jeong 2015]
Subunits in Sorghum bicolor: dimer [Kang 2014]; x * 42500, recombinant enzyme, SDS-PAGE [Jeong 2015]
Molecular weight in Sorghum bicolor: 42500 Da (x * 42500, recombinant enzyme, SDS-PAGE) [Jeong 2015]
pH optimum in Sorghum bicolor: 7.5 (assay at) [Jeong 2014]; 7.4 (assay at) [Jeong 2015]
Temperature optimum in Sorghum bicolor: 30 °C (assay at) [Jeong 2014, Jeong 2015]
Cloning in Sorghum bicolor: gene sbOMT3, recombinant expression of codon-optimized resveratrol O-methyltransferase genes sbOMT1 and sbOMT3 in Escherichia coli strain C41 (DE3), development of an artificial biosynthetic pathway that produces methylated resveratrol analogues, such as pinostilbene (3,4'-dihydroxy-5-methoxystilbene), 3,5-dihydroxy-4'-methoxystilbene, 3,4'-dimethoxy-5-hydroxystilbene, and 3,5,4'-trimethoxystilbene, from simple carbon sources in Escherichia coli [Kang 2014]; gene SbROMT3syn, recombinant expression of the His-tagged enzyme in Escherichia coli strain BL21-CodonPlus (DE3)-RIPL, subcloning in Escherichia coli strain DH5alpha [Jeong 2014]; recombinant expression of the His-tagged enzyme in Escherichia coli strain BL21-CodonPlus (DE3)-RIPL, coexpression with His-tagged cinnamate/4-coumarate:coenzyme A ligase from Streptomyces coelicolor and Strep-tagged stilbene synthase from Rheum palmatum [Jeong 2015]
Purification in Sorghum bicolor: recombinant His-tagged enzyme from Escherichia coli strain BL21-CodonPlus (DE3)-RIPL by nickel affinity chromatography [Jeong 2015]
Application in Sorghum bicolor: biotechnology (large-scale production of plant metabolites via microbial approaches is a promising alternative to chemical synthesis and extraction from plant sources Development of an Escherichia coli system containing an artificial biosynthetic pathway, involving the enzyme, that produces methylated resveratrol analogues, such as pinostilbene (3,4'-dihydroxy-5-methoxystilbene), 3,5-dihydroxy-4'-methoxystilbene, 3,4'-dimethoxy-5-hydroxystilbene, and 3,5,4'-trimethoxystilbene, from simple carbon sources) [Kang 2014]; synthesis (the enzyme from Sorghum bicolor, SbROMT3syn, can be used as an enzyme to produce pinostilbene by methylating resveratrol in microorganisms) [Jeong 2015]
Names used in Sorghum bicolor: 5-pentadecatrienyl resorcinol O-methyltransferase (UniProt) [Kang 2014, Jeong 2015]; resveratrol O-methyltransferase [Kang 2014, Jeong 2014, Jeong 2015]; SbOMT3 [Kang 2014]; ROMT [Jeong 2014]; SbROMT3syn protein [Jeong 2014]; SbROMT3syn [Jeong 2015]

Protein in Vitis riparia: ROMT (K7XQ68) (gene VrROMTsyn) [Jeong 2014]; ROMT (K7XQ68) (gene VrROMT) [Jeong 2015]; ROMT (K7XQ68) [Jeong 2016]
Natural substrates and products in Vitis riparia: S-adenosyl-L-methionine + 3-methoxy-4',5-dihydroxy-trans-stilbene -> S-adenosyl-L-homocysteine + pterostilbene (i.e. pinostilbene) [Jeong 2014]; S-adenosyl-L-methionine + trans-resveratrol -> S-adenosyl-L-homocysteine + 3-methoxy-4',5-dihydroxy-trans-stilbene [Jeong 2014]; 2 S-adenosyl-L-methionine + trans-resveratrol -> 2 S-adenosyl-L-homocysteine + pterostilbene [Jeong 2016]
Substrates and products in Vitis riparia: S-adenosyl-L-methionine + 3-methoxy-4',5-dihydroxy-trans-stilbene -> S-adenosyl-L-homocysteine + pterostilbene (i.e. pinostilbene, minor reaction, recombinant SbROMT3syn produces pinostilbene as the major product besides a very small amount of pterostilbene) [Jeong 2014]; S-adenosyl-L-methionine + trans-resveratrol -> S-adenosyl-L-homocysteine + 3-methoxy-4',5-dihydroxy-trans-stilbene (major reaction step, recombinant SbROMT3syn produces pinostilbene as the major product besides a very small amount of pterostilbene) [Jeong 2014]; S-adenosyl-L-methionine + trans-resveratrol -> S-adenosyl-L-homocysteine + pterostilbene (VrROMTsyn has no or very poor enzyme activity toward resveratrol as a substrate) [Jeong 2015]
Cofactors in Vitis riparia: S-adenosyl-L-methionine [Jeong 2014, Jeong 2016]
Metals and ions in Vitis riparia: Mg2+ (required) [Jeong 2014]
Function in Vitis riparia: metabolism (biosynthetic pathway of stilbene compound production from phenylalanine involving the enzyme, overview) [Jeong 2014, Jeong 2015]
Source tissue in Vitis riparia: berry [Jeong 2016]; fruit [Jeong 2016]
Variants in Vitis riparia: enhanced production of resveratrol derivatives in Nicotiana tabacum plants by improving the metabolic flux of intermediates in the phenylpropanoid pathway. Generation of transgenic Nicotiana tabacum SR1 plants (STS-OX and ROST-OX) expressing the RpSTS gene encoding stilbene synthase from rhubarb (Rheum palmatum cv. Jangyeop) and the RpSTS and VrROMT genes encoding resveratrol O-methyltransferase from frost grape (Vitis riparia) under the control of 35S promoter. Phenotypes and method development and evaluation, overview [Jeong 2016]
Subunits in Vitis riparia: x * 41700, recombinant enzyme, SDS-PAGE [Jeong 2015]
Molecular weight in Vitis riparia: 41700 Da (x * 41700, recombinant enzyme, SDS-PAGE) [Jeong 2015]
pH optimum in Vitis riparia: 7.5 (assay at) [Jeong 2014]
Temperature optimum in Vitis riparia: 30 °C (assay at) [Jeong 2014]
Cloning in Vitis riparia: gene VrROMTsyn, recombinant expression of the His-tagged enzyme in Escherichia coli strain BL21-CodonPlus (DE3)-RIPL, subcloning in Escherichia coli strain DH5alpha. Recombinantly expressed enzyme from grape produces very small amounts of methylated resveratrol derivatives in Escherichia coli [Jeong 2014]; recombinant expression of the His-tagged enzyme in Escherichia coli strain BL21-CodonPlus (DE3)-RIPL, coexpression with His-tagged cinnamate/4-coumarate:coenzyme A ligase from Streptomyces coelicolor and Strep-tagged stilbene synthase from Rheum palmatum. Method evaluation and optimization [Jeong 2015]; gene ROMT, recombinant expression of HA-tagged enzyme in Nicotiana tabacum strain SR1 via Agrobacterium tumefaciens strain LBA4404 transformation method, coexpression with genes RpSTS encoding stilbene synthase from Rheum palmatum cv. Jangyeop, real-time quantitative RT-PCR enzyme expression analysis [Jeong 2016]
Purification in Vitis riparia: recombinant His-tagged enzyme from Escherichia coli strain BL21-CodonPlus (DE3)-RIPL by nickel affinity chromatography [Jeong 2015]
Application in Vitis riparia: synthesis (the Vitis riparia enzyme VrROMTsyn cannot be used as an enzyme to produce pinostilbene by methylating resveratrol in microorganisms, since it has no or very poor enzyme activity toward resveratrol as a substrate) [Jeong 2015]
Names used in Vitis riparia: resveratrol O-methyltransferase [Jeong 2014, Jeong 2015]; ROMT [Jeong 2014]; VrROMTsyn protein [Jeong 2014]; 5-pentadecatrienyl resorcinol O-methyltransferase (UniProt) [Jeong 2015]; VrROMTsyn [Jeong 2015]; VrROMT [Jeong 2016]

Protein in Arabidopsis thaliana: studied in [Heo 2017]
Natural substrates and products in Arabidopsis thaliana: 2 S-adenosyl-L-methionine + trans-resveratrol -> 2 S-adenosyl-L-homocysteine + pterostilbene [Heo 2017]
Substrates and products in Arabidopsis thaliana: mass spectrometric product analysis [Heo 2017]
Cofactors in Arabidopsis thaliana: S-adenosyl-L-methionine [Heo 2017]
KM in Arabidopsis thaliana: 0.0449 mM for trans-resveratrol (recombinant enzyme, pH 7.8, 37°C) [Heo 2017]
kcat in Arabidopsis thaliana: 0.0128 s-1 for trans-resveratrol (recombinant enzyme, pH 7.8, 37°C) [Heo 2017]
kcat/KM in Arabidopsis thaliana: 0.285 mM-1 s-1 for trans-resveratrol (recombinant enzyme, pH 7.8, 37°C) [Heo 2017]
Function in Arabidopsis thaliana: physiological function (the multifunctional caffeic acid O-methyltransferase (COMT, EC 2.1.1.46) originating from Arabidopsis thaliana also catalyzes the transfer of a methyl group to resveratrol resulting in pterostilbene production (EC 2.1.1.240)) [Heo 2017]
Variants in Arabidopsis thaliana: construction of a biological platform to produce pterostilbene with the ROMT gene of Arabidopsis thaliana. Pterostilbene can be synthesized from intracellular L-tyrosine, which requires the activities of four enzymes: tyrosine ammonia lyase (TAL) from Saccharothrix espanaensis, p-coumarate:CoA ligase (CCL) from Nicotiana tabacum, stilbene synthase (STS) from Vitis vinifera, and resveratrol O-methyltransferase (ROMT). For the efficient production of pterostilbene in Escherichia coli, an engineered Escherichia coli strain P1 is used to increase the intracellular pool of L-tyrosine, which is the initial precursor of pterostilbene, with L-mehionine containing media to increase the intracellular pool of S-adenosyl-L-methionine (SAM). Pterostilbene production as high as 33.6 mg/l is achieved, which is about 3.6fold higher compared with that in the parental Escherichia coli strain harboring a plasmid for pterostilbene biosynthesis. Method, overview [Heo 2017]
pH optimum in Arabidopsis thaliana: 7.8 (assay at) [Heo 2017]
Temperature optimum in Arabidopsis thaliana: 37 °C (assay at) [Heo 2017]
Cloning in Arabidopsis thaliana: recombinant expression in Escherichia coli strains BL21(DE3) and P1, coexpression with genes encoding Saccharothrix espanaensis TAL, Nicotiana tabacum CCL, and Vitis vinifera STS [Heo 2017]
Names used in Arabidopsis thaliana: resveratrol O-methyltransferase [Heo 2017]; ROMT [Heo 2017]

References:
[Gamm 2011] Gamm, M.; Heloir, M.C.; Kelloniemi, J.; Poinssot, B.; Wendehenne, D.; Adrian, M. Identification of reference genes suitable for qRT-PCR in grapevine and application for the study of the expression of genes involved in pterostilbene synthesis (2011), Mol. Genet. Genomics, 285, 273-285.
[Schmidlin 2008] Schmidlin, L.; Poutaraud, A.; Claudel, P.; Mestre, P.; Prado, E.; Santos-Rosa, M.; Wiedemann-Merdinoglu, S.; Karst, F.; Merdinoglu, D.; Hugueney, P. A stress-inducible resveratrol O-methyltransferase involved in the biosynthesis of pterostilbene in grapevine (2008), Plant Physiol., 148, 1630-1639.
[Wang 2015] Wang, Y.; Bhuiya, M.; Zhou, R.; Yu, O. Pterostilbene production by microorganisms expressing resveratrol O-methyltransferase (2015), Ann. Microbiol., 65, 817-826.
[Kang 2014] Kang, S.Y.; Lee, J.K.; Choi, O.; Kim, C.Y.; Jang, J.H.; Hwang, B.Y.; Hong, Y.S. Biosynthesis of methylated resveratrol analogs through the construction of an artificial biosynthetic pathway in E. coli (2014), BMC Biotechnol., 14, 67.
[Jeong 2014] Jeong, Y.J.; An, C.H.; Woo, S.G.; Jeong, H.J.; Kim, Y.M.; Park, S.J.; Yoon, B.D.; Kim, C.Y. Production of pinostilbene compounds by the expression of resveratrol O-methyltransferase genes in Escherichia coli (2014), Enzyme Microb. Technol., 54, 8-14.
[Jeong 2015] Jeong, Y.J.; Woo, S.G.; An, C.H.; Jeong, H.J.; Hong, Y.S.; Kim, Y.M.; Ryu, Y.B.; Rho, M.C.; Lee, W.S.; Kim, C.Y. Metabolic engineering for resveratrol derivative biosynthesis in Escherichia coli (2015), Mol. Cells, 38, 318-326.
[Kallscheuer 2017] Kallscheuer, N.; Vogt, M.; Bott, M.; Marienhagen, J. Functional expression of plant-derived O-methyltransferase, flavanone 3-hydroxylase, and flavonol synthase in Corynebacterium glutamicum for production of pterostilbene, kaempferol, and quercetin (2017), J. Biotechnol., 258, 190-196 .
[Ren 2019] Ren, X.; Zhang, X.; Zhai, X.; Deng, R.; Meng, J.; Li, X.; Kong, Q. Regulation of resveratrol O-methyltransferase gene in pterostilbene defensing the sour rot of wine grape (2019), J. Food Biochem., 43, e13016 .
[Heo 2017] Heo, K.T.; Kang, S.Y.; Hong, Y.S. De novo biosynthesis of pterostilbene in an Escherichia coli strain using a new resveratrol O-methyltransferase from Arabidopsis (2017), Microb. Cell Fact., 16, 30 .
[Jeong 2016] Jeong, Y.J.; An, C.H.; Woo, S.G.; Park, J.H.; Lee, K.W.; Lee, S.H.; Rim, Y.; Jeong, H.J.; Ryu, Y.B.; Kim, C.Y. Enhanced production of resveratrol derivatives in tobacco plants by improving the metabolic flux of intermediates in the phenylpropanoid pathway (2016), Plant Mol. Biol., 92, 117-129 .